EC 1.14.15.40: cyclohexane-1-carboxylate 4-trans-hydroxylase

Reaction catalysed:
- cyclohexane-1-carboxylate + 2 reduced [2Fe-2S]-[ferredoxin] + O2 + 2 H(+) = trans-4-hydroxycyclohexane-1-carboxylate + 2 oxidized [2Fe-2S]-[ferredoxin] + H2O
Comments:
- The enzyme, characterized from the bacterium Corynebacterium cyclohexanicum, is a cytochrome P450 enzyme that participates in the degradation pathway of cyclohexane-1-carboxylate.
- The initial source of the electrons is NADH, which transfers the electrons to a specific [2Fe-2S] ferredoxin via a dedicated EC 1.18.1.3.
Class: Oxidoreductases (EC 1.-.-.-) > Acting on paired donors, with incorporation or reduction of molecular oxygen. The oxygen incorporated need not be derived from O2 (EC 1.14.-.-) > With reduced iron-sulfur protein as one donor, and incorporation of one atom of oxygen (EC 1.14.15.-)
Rhea reactions: cyclohexane-1-carboxylate + 2 reduced [2Fe-2S]-[ferredoxin] + O2 + 2 H(+) = trans-4-hydroxycyclohexane-1-carboxylate + 2 oxidized [2Fe-2S]-[ferredoxin] + H2O (RHEA:79079)
Cofactors recorded on its proteins: heme (2), [2Fe-2S] cluster (1), FAD (1)

Swiss-Prot proteins (2 in 2 organisms):
- Paraburkholderia terrae: chcA (A0ABN6JNX6)
- Sinomonas cyclohexanicum (Corynebacterium cyclohexanicum): chcAa (A0ABN6FFI1)
